EC 1.3.99.4: 3-oxosteroid 1-dehydrogenase (BRENDA) (part 5 of 5)

Protein in Mycobacterium tuberculosis H37Rv: studied in [Knol 2008]; gene kstD [Brzezinska 2013]; kstD (P71864) (a single enzyme) [Kreit 2019]
Natural substrates and products in Mycobacterium tuberculosis H37Rv: 4-androstene-3,17-dione + acceptor -> 1,4-androstadiene-3,17-dione + reduced acceptor [Kreit 2019]; a 3-oxosteroid + acceptor -> a 3-oxo-delta1-steroid + reduced acceptor [Kreit 2019]
Substrates and products in Mycobacterium tuberculosis H37Rv: 5alpha-androstan-3-one-17beta-ol + 2,6-dichlorophenol-indophenol -> (5alpha,17beta)-17-hydroxyandrost-1-en-3-one + reduced 2,6-dichlorophenol-indophenol (KSTD3 shows highest activity on 5alpha-testosterone which is also known as 17beta-hydroxy-5alpha-androstane-3-one) [Knol 2008]; 5alpha-androstane-3,17-dione + 2,6-dichlorophenol-indophenol -> 5beta-androst-1-en-3,17-dione + reduced 2,6-dichlorophenol-indophenol (KSTD3 shows highest activity with 5alpha-androstane-3,17-dione) [Knol 2008]; 4-androstene-3,17-dione, 9alpha-hydroxy-4-androstene-3,17-dione, 11beta-cortisol, 23,24-bisnor-5alpha-cholestan-3-one acid, 5beta-androstane-3,17-dione, [1-(5alpha)-androstene-3,17-dione], 11alpha-hydroxy-4-norandrostene-3,17-dione, 1,4-androstadiene-3,17-dione, dehydroisoandrosterone, 5alpha-pregnane-3,20-dione, 4-cholesten-3-one, 5alpha-cholestan-3-one, and 5alpha-androstan-3beta-ol, 17-one are no substrates [Knol 2008]; progesterone + 2,6-dichlorophenol-indophenol -> pregna-1,4-diene-3,20-dione + reduced 2,6-dichlorophenol-indophenol [Knol 2008]

Protein in Rhodococcus ruber Chol-4: kstD3 (C6GCU2), kstD2 (I0B6I6), kstD1 (I0B6J0) (kstD3 (C6GCU2): isoform KstD3; kstD2 (I0B6I6): isoform KstD2; kstD1 (I0B6J0): isoform KstD1) [Guevara 2017]
Substrates and products in Rhodococcus ruber Chol-4: (5alpha,17beta)-17-hydroxyandrostan-3-one + 2,6-dichlorophenol-indophenol -> ? + reduced 2,6-dichlorophenol-indophenol [Guevara 2017]; 19-hydroxy-4-androstene-3,17-dione + 2,6-dichlorophenol-indophenol -> 19-hydroxy-androst-1,4-diene-3,17-dione + reduced 2,6-dichlorophenol-indophenol [Guevara 2017]; 4-androstene-3,17-dione + 2,6-dichlorophenol-indophenol -> 1,4-androstadiene-3,17-dione + reduced 2,6-dichlorophenol-indophenol [Guevara 2017]; 4-pregnen-3-one-20beta-carboxylic acid + 2,6-dichlorophenol-indophenol -> pregna-1,4-dien-3-one-20beta-carboxylic acid + reduced 2,6-dichlorophenol-indophenol [Guevara 2017]; 9alpha-hydroxy-4-androstene-3,17-dione + 2,6-dichlorophenol-indophenol -> 9alpha-hydroxyandrost-1,4-diene-3,17-dione + reduced 2,6-dichlorophenol-indophenol [Guevara 2017]; deoxycorticosterone + 2,6-dichlorophenol-indophenol -> 1,4-pregnene-21-ol-3,20-dione + reduced 2,6-dichlorophenol-indophenol [Guevara 2017]; progesterone + 2,6-dichlorophenol-indophenol -> pregna-1,4-diene-3,20-dione + reduced 2,6-dichlorophenol-indophenol [Guevara 2017]; testosterone + 2,6-dichlorophenol-indophenol -> ? + reduced 2,6-dichlorophenol-indophenol [Guevara 2017]

Protein in Mycolicibacterium smegmatis ATCC 700084: MSMEG_2867 (A0QW99), MSMEG_4864 (A0R1T2), MSMEG_4870 (A0R1T7) [Wang 2017]; ksdD (A0R4S9) (6 KstD isozymes) [Kreit 2019]
Natural substrates and products in Mycolicibacterium smegmatis ATCC 700084: a 3-oxosteroid + acceptor -> a 3-oxo-delta1-steroid + reduced acceptor [Wang 2017, Kreit 2019]; 4-androstene-3,17-dione + acceptor -> 1,4-androstadiene-3,17-dione + reduced acceptor [Kreit 2019]
Substrates and products in Mycolicibacterium smegmatis ATCC 700084: 4-androstene-3,17-dione + acceptor -> 1,4-androstadiene-3,17-dione + reduced acceptor [Wang 2017]; 9alpha-hydroxy-4-androstene-3,17-dione + acceptor -> 9alpha-hydroxy-1,4-androstadiene 3,17-dione + reduced acceptor [Wang 2017]; the purified KstD from Mycobacterium smegmatis mc2155 displays high catalytic efficiency toward hydrocortisone, progesterone, and 9alpha-hydroxy-4-androstene-3,17-dione (9-OH-AD), and has highest affinity toward 9-OH-AD. 4-Androstene-3,17-dione is a good substrate. Substrate specificity, overview. Assay method evaluation and optimization. No or poor activity with 11beta,17-dihydroxy-6alpha-methyl-pregn-4-ene-3,20-dione and anecortave [Wang 2017]; testosterone + 2,6-dichlorophenol-indophenol -> 17beta-hydroxyandrost-1,4-diene-3-one + reduced 2,6-dichlorophenol-indophenol [Wang 2017]

Protein in Clostridium paraputrificum: 3-oxo-5beta-steroid DELTA1-dehydrogenase is active only on 5-beta-steroids [Aries 1971]
Substrates and products in Clostridium paraputrificum: 3-oxo-5beta-cholan-24-oic acid + acceptor -> ? + reduced acceptor [Aries 1971]; 5beta-androstan-3,17-dione + acceptor -> 5beta-androst-1-en-3,17-dione + reduced acceptor [Aries 1971]; acceptor: phenazine methosulfate [Aries 1971]; acceptor: O2 [Aries 1971]; 3-oxo-5beta-steroid DELTA1-dehydrogenase is active only on 5beta-steroids [Aries 1971]
pH optimum in Clostridium paraputrificum: 8-9 (3-oxo-5beta-steroid DELTA1-dehydrogenase is active only on 5beta-steroids) [Aries 1971]

Protein in Mycolicibacterium neoaurum ATCC 25795: C8CJG6, W0NR13, W0NUN5 (C8CJG6: isoform KstD1; W0NR13: isoform KstD2; W0NUN5: isoform KstD3) [Yao 2014]
Substrates and products in Mycolicibacterium neoaurum ATCC 25795: 4-androstene-17beta-ol-3-one + 2,6-dichlorophenol-indophenol -> 1,4-androstadiene-17beta-ol-3-one + reduced 2,6-dichlorophenol-indophenol [Yao 2014]; 4-androstene-3,17-dione + 2,6-dichlorophenol-indophenol -> 1,4-androstadiene-3,17-dione + reduced 2,6-dichlorophenol-indophenol [Yao 2014]; 5alpha-androstane-17beta-ol-3-one + 2,6-dichlorophenol-indophenol -> 5alpha-androst-1-ene-17beta-ol-3-one + reduced 2,6-dichlorophenol-indophenol [Yao 2014]; 9alpha-hydroxy-4-androstene-3,17-dione + 2,6-dichlorophenol-indophenol -> 9alpha-hydroxyandrost-1,4-diene-3,17-dione + reduced 2,6-dichlorophenol-indophenol [Yao 2014]; progesterone + 2,6-dichlorophenol-indophenol -> pregna-1,4-diene-3,20-dione + reduced 2,6-dichlorophenol-indophenol [Yao 2014]

Protein in Mycolicibacterium smegmatis mc2155: MSMEG_2867 (A0QW99), MSMEG_4864 (A0R1T2), MSMEG_4870 (A0R1T7) [Wang 2017]
Natural substrates and products in Mycolicibacterium smegmatis mc2155: a 3-oxosteroid + acceptor -> a 3-oxo-delta1-steroid + reduced acceptor [Wang 2017]
Substrates and products in Mycolicibacterium smegmatis mc2155: 4-androstene-3,17-dione + acceptor -> 1,4-androstadiene-3,17-dione + reduced acceptor [Wang 2017]; 9alpha-hydroxy-4-androstene-3,17-dione + acceptor -> 9alpha-hydroxy-1,4-androstadiene 3,17-dione + reduced acceptor [Wang 2017]; the purified KstD from Mycobacterium smegmatis mc2155 displays high catalytic efficiency toward hydrocortisone, progesterone, and 9alpha-hydroxy-4-androstene-3,17-dione (9-OH-AD), and has highest affinity toward 9-OH-AD. 4-Androstene-3,17-dione is a good substrate. Substrate specificity, overview. Assay method evaluation and optimization. No or poor activity with 11beta,17-dihydroxy-6alpha-methyl-pregn-4-ene-3,20-dione and anecortave [Wang 2017]; testosterone + 2,6-dichlorophenol-indophenol -> 17beta-hydroxyandrost-1,4-diene-3-one + reduced 2,6-dichlorophenol-indophenol [Wang 2017]

Protein in Rhodococcus erythropolis CGMCC 5096 / Rhodococcus erythropolis WY 1406: kstD1 (Q9RA02) [Wang 2017]
Natural substrates and products in Rhodococcus erythropolis CGMCC 5096 / Rhodococcus erythropolis WY 1406: a 3-oxosteroid + acceptor -> a 3-oxo-delta1-steroid + reduced acceptor [Wang 2017]
Substrates and products in Rhodococcus erythropolis CGMCC 5096 / Rhodococcus erythropolis WY 1406: 4-androstene-3,17-dione + acceptor -> 1,4-androstadiene-3,17-dione + reduced acceptor [Wang 2017]; 9alpha-hydroxy-4-androstene-3,17-dione + acceptor -> 9alpha-hydroxy-1,4-androstadiene 3,17-dione + reduced acceptor [Wang 2017]; KstD from Rhodococcus erythropolis WY 1406 exhibits high catalytic efficiency toward androst-4,9(11)-diene-3,17-dione, 21-acetoxy-pregna-4,9(11),16-triene-3,20-dione, and cortexolone, where in all three cases the Km values are 2.5-4fold lower than that toward hydrocortisone. 4-Androstene-3,17-dione is a good substrate. Substrate specificity, overview. Assay method evaluation and optimization [Wang 2017]; testosterone + 2,6-dichlorophenol-indophenol -> 17beta-hydroxyandrost-1,4-diene-3-one + reduced 2,6-dichlorophenol-indophenol [Wang 2017]

Protein in Gordonia neofelifaecis NRRL B-59395: five KstD isozymes [Kreit 2019]
Natural substrates and products in Gordonia neofelifaecis NRRL B-59395: 4-androstene-3,17-dione + acceptor -> 1,4-androstadiene-3,17-dione + reduced acceptor [Kreit 2019]; a 3-oxosteroid + acceptor -> a 3-oxo-delta1-steroid + reduced acceptor [Kreit 2019]
Substrates and products in Gordonia neofelifaecis NRRL B-59395: , 4,9(11)-androstadiene-3,17-dione + acceptor -> ? + reduced acceptor [Kreit 2019]; 16alpha,17alpha-epoxyprogesterone + acceptor -> ? + reduced acceptor [Kreit 2019]; KstD3 is active on a broad spectrum of substrates, comprising AD, progesterone, 4,9(11)-androstadiene-3,17-dione and 16alpha,17alpha-epoxyprogesterone. As usually the case with KstDs, the recombinant dehydrogenase is active neither with 3beta-/3alpha-hydroxysteroid nor with 3-ketosteroid containing a bulky C17-side chain, like 4-cholestene-3-one [Kreit 2019]

Protein in Pimelobacter simplex CGMCC 14539: studied in [Luo 2020]
Substrates and products in Pimelobacter simplex CGMCC 14539: 4-androstene-3,17-dione + 2,6-dichlorophenol-indophenol -> 1,4-androstadiene-3,17-dione + reduced 2,6-dichlorophenol-indophenol [Luo 2020]; assay and detection with phenazine methosulfate (PMS) and 2,6-dichlorophenloindophenol (DCPIP). Catalytic activity and substrate profile of isozyme KsdD3, each KsdD isozyme exhibits distinct substrate profile, overview. KsdD3 is most active and versatile isozyme from Arthrobacter simplex. No activity of KsdD3 with 9alpha-hydroxy-4-androstene-3,17-dione, 17alpha-hydroxyprogesterone, 17alpha,21-dihydroxyprogesterone 21-acetate (RSA), dehydroepiandrosterone, 11beta,17alpha,21-trihydroxypregn-4-ene-3,20-dione, 11beta,17alpha,21-trihydroxypregn-4-ene-3,20-dione acetate, cortisone acetate, 5alpha-androstane-17beta-ol-3-one, and 5alpha-pregnane-3,20-dione [Luo 2020]; assay with phenazine methosulfate (PMS) and 2,6-dichlorophenloindophenol (DCPIP). Catalytic activity and substrate profile of isozyme KsdD5, each KsdD isozyme exhibits distinct substrate profile, overview. No activity of KsdD5 with 9alpha-hydroxy-4-androstene-3,17-dione, canrenone, 4-cholest-3-one, dehydroepiandrosterone, 11beta,17alpha,21-trihydroxypregn-4-ene-3,20-dione, 11beta,17alpha,21-trihydroxypregn-4-ene-3,20-dione acetate, 5alpha-androstane-17beta-ol-3-one, and 5alpha-pregnane-3,20-dione [Luo 2020]; progesterone + 2,6-dichlorophenol-indophenol -> pregna-1,4-diene-3,20-dione + reduced 2,6-dichlorophenol-indophenol [Luo 2020]; testosterone + 2,6-dichlorophenol-indophenol -> 17beta-hydroxyandrost-1,4-diene-3-one + reduced 2,6-dichlorophenol-indophenol [Luo 2020]

Protein in Ilyonectria destructans / Plectosphaerella cucumerina / Rhodococcus equi: studied in [Abul-Hajj 1978]
Substrates and products in Ilyonectria destructans / Plectosphaerella cucumerina / Rhodococcus equi: 4-androstene-3,17-dione + acceptor -> 1,4-androstene-3,17-dione + reduced acceptor [Abul-Hajj 1978]; acceptor: phenazine methosulfate [Abul-Hajj 1978]; acceptor: menadione [Abul-Hajj 1978]; acceptor: vitamin K2 (35), only 1-4% product formation as compared to 85-98% formation of 1,4-androstadiene-3,17-dione when phenazine methosulfate or menadione are used [Abul-Hajj 1978]

Protein in Mycolicibacterium neoaurum JC-12: gene ksdD [Zhang 2013]; studied in [Shao 2016]
Natural substrates and products in Mycolicibacterium neoaurum JC-12: 4-androstene-3,17-dione + FAD -> 1,4-androstadiene-3,17-dione + FADH2 [Zhang 2013]
Substrates and products in Mycolicibacterium neoaurum JC-12: 4-androstene-3,17-dione + FAD -> 1,4-androstadiene-3,17-dione + FADH2 (with artificial electron acceptors phenazine methosulfate and dichlorophenolindophenol) [Zhang 2013]; 4-androstene-3,17-dione + 2,6-dichlorophenol-indophenol -> 1,4-androstadiene-3,17-dione + reduced 2,6-dichlorophenol-indophenol [Shao 2016]

Protein in Mycolicibacterium neoaurum NwIB-01: ksdD (C6KID9) [Wei 2010]
Natural substrates and products in Mycolicibacterium neoaurum NwIB-01: 4-androstene-3,17-dione + FAD -> 1,4-androstadiene-3,17-dione + FADH2 [Wei 2010]
Substrates and products in Mycolicibacterium neoaurum NwIB-01: 4-androstene-3,17-dione + FAD -> 1,4-androstadiene-3,17-dione + FADH2 (with artificial electron acceptors phenazine methosulfate and dichlorophenolindophenol) [Wei 2010]; 9alpha-hydroxy-4-androstene-3,17-dione + FAD -> 9alpha-hydroxy-1,4-androstadiene-3,17-dione + FADH2 [Wei 2010]

Protein in Saccharomyces cerevisiae: studied in [Rodig 1974]
Reaction and mechanism in Saccharomyces cerevisiae: a 3-oxosteroid + acceptor = a 3-oxo-DELTA1-steroid + reduced acceptor (stereochemistry: trans-diaxial) [Rodig 1974]
Substrates and products in Saccharomyces cerevisiae: 5alpha-androst-1-en-3-one + acceptor -> 5alpha-androstan-3-one + reduced acceptor [Rodig 1974]

Protein in Mycolicibacterium smegmatis mc(2)155: ksdD (A0R4S9) (6 KstD isozymes) [Kreit 2019]
Natural substrates and products in Mycolicibacterium smegmatis mc(2)155: 4-androstene-3,17-dione + acceptor -> 1,4-androstadiene-3,17-dione + reduced acceptor [Kreit 2019]; a 3-oxosteroid + acceptor -> a 3-oxo-delta1-steroid + reduced acceptor [Kreit 2019]

Protein in Mycolicibacterium neoaurum MNR / Mycolicibacterium neoaurum TCCC 11028: ksdD (C6KID9) [Qin 2017]
Natural substrates and products in Mycolicibacterium neoaurum MNR / Mycolicibacterium neoaurum TCCC 11028: 4-androstene-3,17-dione + FAD -> 1,4-androstadiene-3,17-dione + FADH2 [Qin 2017]
Substrates and products in Mycolicibacterium neoaurum MNR / Mycolicibacterium neoaurum TCCC 11028: 4-androstene-3,17-dione + FAD -> 1,4-androstadiene-3,17-dione + FADH2 (residues Y122, Y125, S138, E140, and Y541 from the FAD-binding domain and Y365 from the catalytic domain play a key role in this reaction) [Qin 2017]

Protein in Mycolicibacterium phlei / Nocardia erythropolis: studied in [Atrat 1981]
Stability in Mycolicibacterium phlei / Nocardia erythropolis: immobilized enzyme, adsorption on DEAE cellulose, half-life: 13-15 days [Atrat 1981]

Protein in Comamonas testosteroni TA441: Q06401 [Horinouchi 2003]
Natural substrates and products in Comamonas testosteroni TA441: enzyme works in an early step of steroid degradation [Horinouchi 2003]

Protein in Mycolicibacterium smegmatis mc(2)155 / ATCC 700084: studied in [Brzostek 2005]
Substrates and products in Mycolicibacterium smegmatis mc(2)155 / ATCC 700084: cholesterol + acceptor -> ? (KsdD2 exhibits low but detectable activity in the cholesterol degradation process) [Brzostek 2005]

Protein in Aspergillus fumigatus CICC 40167: gene kstDF [Chen 2012]
Natural substrates and products in Aspergillus fumigatus CICC 40167: 4-androstene-3,17-dione + FAD <=> 1,4-androstadiene-3,17-dione + FADH2 [Chen 2012]

Protein in Mycolicibacterium neoaurum ST-095: studied in [Shao 2016]
Substrates and products in Mycolicibacterium neoaurum ST-095: 4-androstene-3,17-dione + 2,6-dichlorophenol-indophenol -> 1,4-androstadiene-3,17-dione + reduced 2,6-dichlorophenol-indophenol [Shao 2016]

Protein in Mycolicibacterium neoaurum 2966: ksdD (C6KID9), C8CJG6 [Wang 2017]
Natural substrates and products in Mycolicibacterium neoaurum 2966: a 3-oxosteroid + acceptor -> a 3-oxo-delta1-steroid + reduced acceptor [Wang 2017]

Protein in Mycolicibacterium neoaurum 2967: ksdD (C6KID9) [Wang 2017]
Natural substrates and products in Mycolicibacterium neoaurum 2967: a 3-oxosteroid + acceptor -> a 3-oxo-delta1-steroid + reduced acceptor [Wang 2017]

Protein in Mycobacterium tuberculosis H37Ra / ATCC 25177: studied in [Brzostek 2005]

Protein in no activity in Homo sapiens: studied in [D'Arcy 2019]

References:
[Aries 1971] Aries, V.C.; Goddard, P.; Hill, M.J. Degradation of steroids by intestinal bacteria. III. 3-Oxo-5beta-steroid DELTA1-dehydrogenase and 3-oxo-5beta-steroid DELTA4-dehydrogenase (1971), Biochim. Biophys. Acta, 248, 482-488.
[Rodig 1974] Rodig, O.R.; Roller, P.P.; Nicholas, A.W. The stereochemistry of hydrogen addition by a delta1-steroid reductase in bakers yeast (1974), Biochem. Biophys. Res. Commun., 56, 467-470.
[Atrat 1981] Atrat, P.; Groh, H. Steroid transformation with immobilized microorganisms. VI. The reverse reaction of steroid-1-dehydrogenases from different micoorganisms in immobilized state (1981), Z. Allg. Mikrobiol., 21, 3-6.
[Abul-Hajj 1978] Abul-Hajj, Y.J. Isolation of vitamin K2(35) from Nocardia restrictus and Corynebacterium simplex. A natural electron acceptor in microbial steroid ring A dehydrogenations (1978), J. Biol. Chem., 253, 2356-2360.
[Horinouchi 2003] Horinouchi, M.; Hayashi, T.; Yamamoto, T.; Kudo, T. A new bacterial steroid degradation gene cluster in Comamonas testosteroni TA441 which consists of aromatic-compound degradation genes for seco-steroids and 3-ketosteroid dehydrogenase genes (2003), Appl. Environ. Microbiol., 69, 4421-4430.
[Brzostek 2005] Brzostek, A.; Sliwinski, T.; Rumijowska-Galewicz, A.; Korycka-Machala, M.; Dziadek, J. Identification and targeted disruption of the gene encoding the main 3-ketosteroid dehydrogenase in Mycobacterium smegmatis (2005), Microbiology, 151, 2393-2402.
[Knol 2008] Knol, J.; Bodewits, K.; Hessels, G.I.; Dijkhuizen, L.; van der Geize, R. 3-Keto-5alpha-steroid DELTA(1)-dehydrogenase from Rhodococcus erythropolis SQ1 and its orthologue in Mycobacterium tuberculosis H37Rv are highly specific enzymes that function in cholesterol catabolism (2008), Biochem. J., 410, 339-346.
[Wei 2010] Wei, W.; Wang, F.Q.; Fan, S.Y.; Wei, D.Z. Inactivation and augmentation of the primary 3-ketosteroid-DELTA1-dehydrogenase in Mycobacterium neoaurum NwIB-01: biotransformation of soybean phytosterols to 4-androstene-3,17-dione or 1,4-androstadiene-3,17-dione (2010), Appl. Environ. Microbiol., 76, 4578-4582.
[Chen 2012] Chen, M.M.; Wang, F.Q.; Lin, L.C.; Yao, K.; Wei, D.Z. Characterization and application of fusidane antibiotic biosynethsis enzyme 3-ketosteroid-DELTA1-dehydrogenase in steroid transformation (2012), Appl. Microbiol. Biotechnol., 96, 133-142.
[Brzezinska 2013] Brzezinska, M.; Szulc, I.; Brzostek, A.; Klink, M.; Kielbik, M.; Sulowska, Z.; Pawelczyk, J.; Dziadek, J. The role of 3-ketosteroid 1(2)-dehydrogenase in the pathogenicity of Mycobacterium tuberculosis (2013), BMC Microbiol., 13, 43.
[Zhang 2013] Zhang, W.; Shao, M.; Rao, Z.; Xu, M.; Zhang, X.; Yang, T.; Li, H.; Xu, Z. Bioconversion of 4-androstene-3,17-dione to androst-1,4-diene-3,17-dione by recombinant Bacillus subtilis expressing ksdd gene encoding 3-ketosteroid-DELTA1-dehydrogenase from Mycobacterium neoaurum JC-12 (2013), J. Steroid Biochem. Mol. Biol., 135, 36-42.
[Shao 2016] Shao, M.; Zhang, X.; Rao, Z.; Xu, M.; Yang, T.; Li, H.; Xu, Z.; Yang, S. A mutant form of 3-ketosteroid-Delta(1)-dehydrogenase gives altered androst-1,4-diene-3, 17-dione/androst-4-ene-3,17-dione molar ratios in steroid biotransformations by Mycobacterium neoaurum ST-095 (2016), J. Ind. Microbiol. Biotechnol., 43, 691-701 .
[Yao 2014] Yao, K.; Xu, L.Q.; Wang, F.Q.; Wei, D.Z. Characterization and engineering of 3-ketosteroid-Delta1-dehydrogenase and 3-ketosteroid-9alpha-hydroxylase in Mycobacterium neoaurum ATCC 25795 to produce 9alpha-hydroxy-4-androstene-3,17-dione through the catabolism of sterols (2014), Metab. Eng., 24, 181-191 .
[Guevara 2017] Guevara, G.; Fernandez de Las Heras, L.; Perera, J.; Navarro Llorens, J.M. Functional differentiation of 3-ketosteroid Delta(1)-dehydrogenase isozymes in Rhodococcus ruber strain Chol-4 (2017), Microb. Cell Fact., 16, 42 .
[Wang 2017] Wang, X.; Feng, J.; Zhang, D.; Wu, Q.; Zhu, D.; Ma, Y. Characterization of new recombinant 3-ketosteroid-DELTA1-dehydrogenases for the biotransformation of steroids (2017), Appl. Microbiol. Biotechnol., 101, 6049-6060 .
[Kreit 2019] Kreit, J. Aerobic catabolism of sterols by microorganisms key enzymes that open the 3-ketosteroid nucleus (2019), FEMS Microbiol. Lett., 366, fnz173 .
[Luo 2020] Luo, J.M.; Cui, H.L.; Jia, H.C.; Li, F.; Cheng, H.J.; Shen, Y.B.; Wang, M. Identification, biological characteristics, and active site residues of 3-ketosteroid DELTA1-dehydrogenase homologues from Arthrobacter simplex (2020), J. Agric. Food Chem., 68, 9496-9512 .
[D'Arcy 2019] D'Arcy, B.M.; Swingle, M.R.; Schambeau, L.; Pannell, L.; Prakash, A.; Honkanen, R.E. Development of a synthetic 3-ketosteroid DELTA1-dehydrogenase for the generation of a novel catabolic pathway enabling cholesterol degradation in human cells (2019), Sci. Rep., 9, 5969 .
[Qin 2017] Qin, N.; Shen, Y.; Yang, X.; Su, L.; Tang, R.; Li, W.; Wang, M. Site-directed mutagenesis under the direction of in silico protein docking modeling reveals the active site residues of 3-ketosteroid-DELTA1-dehydrogenase from Mycobacterium neoaurum (2017), World J. Microbiol. Biotechnol., 33, 146 .